MNXR147496: long-chain-aldehyde:NAD+ oxidoreductase

Reaction: NADH + Long-chain carboxylate = Long-chain aldehyde + NAD(+) + H2O
Not balanced or not checked.
Compounds:
- NADH (MNXM10; chebi:57945), C21H27N7O14P2, charge -2, SMILES NC(=O)C1=CN([C@@H]2O[C@H](COP(=O)([O-])OP(=O)([O-])OC[C@H]3O[C@@H](N4C=NC5=C4N=CN=C5N)[C@H](O)[C@@H]3O)[C@@H](O)[C@H]2O)C=CC1
- Long-chain carboxylate (MNXM726860; seedM:cpd11653), C3H5O2*, charge 0, SMILES [*]CCC(=O)O
- Long-chain aldehyde (MNXM726975; seedM:cpd11709), C3H5O*, charge 0, SMILES [*]CCC=O
- NAD(+) (MNXM8; chebi:57540), C21H26N7O14P2, charge -1, SMILES NC(=O)C1=CC=C[N+]([C@@H]2O[C@H](COP(=O)([O-])OP(=O)([O-])OC[C@H]3O[C@@H](N4C=NC5=C4N=CN=C5N)[C@H](O)[C@@H]3O)[C@@H](O)[C@H]2O)=C1
- H2O (WATER; mnx:WATER), H2O, charge 0, SMILES [H]O[H]
EC numbers: 1.2.1.48 (long-chain-aldehyde dehydrogenase)

The same reaction in each source database:
- ModelSEED rxn06082 (long-chain-aldehyde:NAD+ oxidoreductase; R02039): H2O + NAD + Long-chain aldehyde = NADH + 2 H+ + Long-chain carboxylate
